3-hydroxypicolinic acid
Homo sapiens, Comparative Toxicogenomics Database, MeSH C049246

3-hydroxypicolinic acid results in decreased activity of protein:
- MMP1, MMP2, MMP3, MMP8 (PMID 21189019)
